Regulon: NanR regulon
Species: Streptococcus pyogenes M1 GAS
Database: RegPrecise 3
Biological process: Sialic acid utilization
Effector: N-acetylneuraminic acid
Regulator family: RpiR
Regulator locus tag: SPy0259
Regulog: NanR - Streptococcaceae
Regulator type: Transcription factor
Regulation mode: repressor
Size: 7 genes in 1 operons
Method: comparative genomics reconstruction; positions are relative to the first gene's start codon

Regulated operons:
Operon nanE-nanU-nanV-nanW-SDEG_1954-nanA-nanK
  Site: AATGAAAGTAGATTCTAA at -113 (score 5.5)
  nanE (SPy0251): N-acetylmannosamine-6-phosphate 2-epimerase (EC 5.1.3.9)
  nanU (SPy0252): Predicted N-acetylneuraminate ABC transporter, substrat-binding protein
  nanV (SPy0254): Predicted N-acetylneuraminate ABC transporter, permease protein 1
  nanW (SPy0255): Predicted N-acetylneuraminate ABC transporter, permease protein 2
  SDEG_1954 (SPy0256): Predicted membrane protein
  nanA (SPy0257): N-acetylneuraminate lyase (EC 4.1.3.3)
  nanK (SPy0258): N-acetylmannosamine kinase (EC 2.7.1.60)
